MNXR139587: R08070

Reaction: 9-ribosyl-trans-zeatin (MNXM2871) + phosphate (MNXM9) = 9-ribosyl-trans-zeatin 5'-phosphate (MNXM3375) + H2O (WATER)
Mass and charge balanced.
Compounds:
- 9-ribosyl-trans-zeatin (MNXM2871; chebi:71693), C15H21N5O5, charge 0, SMILES C/C(=C\CNC1=NC=NC2=C1N=CN2[C@@H]1O[C@H](CO)[C@@H](O)[C@H]1O)CO
- phosphate (MNXM9; chebi:43474), HO4P, charge -2, SMILES [H]OP(=O)([O-])[O-]
- 9-ribosyl-trans-zeatin 5'-phosphate (MNXM3375; chebi:87947), C15H20N5O8P, charge -2, SMILES C/C(=C\CNC1=NC=NC2=C1N=CN2[C@@H]1O[C@H](COP(=O)([O-])[O-])[C@@H](O)[C@H]1O)CO
- H2O (WATER; mnx:WATER), H2O, charge 0, SMILES [H]O[H]

The same reaction in each source database:
- KEGG R08070: trans-Zeatin riboside monophosphate + H2O <=> trans-Zeatin riboside + Orthophosphate
- ModelSEED rxn11696 (R08070; RXN-4314): H2O + trans-Zeatin riboside monophosphate = Phosphate + trans-Zeatin riboside
- ModelSEED rxn30836 (RXN-4314; reac_767): H2O + trans-Zeatin riboside monophosphate = Phosphate + trans-Zeatin riboside
- ModelSEED rxn32068 (RXN-4314; rxn1158_p): H2O + trans-Zeatin riboside monophosphate = Phosphate + trans-Zeatin riboside
